Kinetic measurements of one enzymatic reaction
Triticum aestivum: With 2-oxoglutarate as one donor, and incorporation of one atom of oxygen into each donor (EC 1.14.11), GA20ox1D (O04705). Source: Function and transcript analysis of gibberellin-biosynthetic enzymes in wheat (PMID 16160850).
  - forward direction; rate law Michaelis-Menten; recombinant; pH 7.5; Km(Gibberellin A12) 6.9e-08 ± 7e-09 M, Vmax 2.3e-07 ± 3.333e-08 M s^-1

Reaction: O2 + 2-Oxoglutarate + Gibberellin A12 <-> CO2 + Succinate + Gibberellin A15 (SABIO-RK)